# ERRFI1 (ERBB receptor feedback inhibitor 1)

Organism: Homo sapiens
Source: PhosphoSitePlus regulatory sites

Modified sites with a known effect (5):
- S251 phosphorylation: RRLRRSHsGPAGSFN | function: activity, induced; phosphorylation | process: signaling pathway regulation; cell growth, altered | note: EGF-signaling, EGFR autophosphorylation enhanced | PMID 22505024
- S256 phosphorylation: SHSGPAGsFNKPAIR | function: activity, inhibited | note: ine?cient ubiquitination and increased stability of EGFR | PMID 29196224
- Y310 phosphorylation: AEVTSSTySDEDRPP | function: molecular association, regulation | protein binding: EGFR (disrupted) | PMID 37834326
- Y394 phosphorylation: KKVSSTHyYLLPERP | function: molecular association, regulation | protein binding: EGFR (induced); EGFR (disrupted) | PMID 26967626; 32574989; 37834326
- Y395 phosphorylation: KVSSTHYyLLPERPP | function: molecular association, regulation | protein binding: EGFR (induced); EGFR (disrupted) | PMID 26967626; 32574989; 37834326

Protein type: Inhibitor; Tumor suppressor
UniProt: Q9UJM3
